# 5-fluorodeoxyuridine-diphosphate:thioredoxin-disulfide 2'-oxidoreductase
KEGG reaction R11893

[Equation]
5-Fluorodeoxyuridine diphosphate + Thioredoxin disulfide + H2O <=> 5-Fluorouridine diphosphate + Thioredoxin

[Compounds]
- H2O (C00001, H2O)
- Thioredoxin (C00342, C10H14N4O4S2R4)
- Thioredoxin disulfide (C00343, C10H12N4O4S2R4)
- 5-Fluorouridine diphosphate (C21748, C9H13FN2O12P2)
- 5-Fluorodeoxyuridine diphosphate (C21750, C9H13FN2O11P2)

[Substrate-product pairs]
- Thioredoxin / Thioredoxin disulfide (RC00013)
- 5-Fluorouridine diphosphate / 5-Fluorodeoxyuridine diphosphate (RC00613)

[Pathways]
- Drug metabolism - other enzymes (map00983)

[Enzymes]
- ribonucleoside-diphosphate reductase (EC 1.17.4.1)

[Orthologs]
- ribonucleoside-diphosphate reductase subunit M1 (RRM1, K10807): human RRM1; budding yeast RNR1, RNR3; Arabidopsis RNR1
- ribonucleoside-diphosphate reductase subunit M2 (RRM2, K10808): human RRM2B, RRM2; budding yeast RNR4, RNR2; Arabidopsis RNR2A, TSO2
